Curated chemical-gene interactions, Comparative Toxicogenomics Database
Organism: Mus musculus

Interactions in context:
- the compound inhibits the reaction [2-chloroethyl ethyl sulfide results in increased expression of IL1B protein] (PMID 29535050)
- the compound inhibits the reaction [2-chloroethyl ethyl sulfide results in increased expression of MMP9 protein] (PMID 29535050)

Compound: MK-8825 (MeSH C575097)
